PDHB: innate immunity interactions
Curated in InnateDB. Organism: Homo sapiens.

ADRB2 interacts with PDHB (physical association). coimmunoprecipitation, epithelial cell, embryonic kidney cell line, PMID 23798571; affinity chromatography technology, PMID 23798571